SREBPs in the innate immune response
SREBPs: Metabolic Integrators in Physiology and Metabolism. Tae-Il Jeon, et al. Trends Endocrinol Metab. ;23(2):65-72. PMC3273665, Figure 2

SREBPs in the innate immune response. The pathway whereby SREBP-1a is regulated by TLR4 signaling and stimulates Caspase-1 activity and IL-1β secretion is shown on the left. The involvement of interferon signaling (IRF) in regulating SREBP-2 is shown on the right. Both pathways are discussed in the text.

Possible Homo sapiens genes, matched automatically to the figure's text: TLR4, TLR3, TLR9, MYD88, NLRP3, IL1B, IFNAR2, IFNAR1
